# Alchorneine
KEGG compound C10566

## Properties
* Formula: C12H19N3O
* Exact mass: 221.1528
* Mol weight: 221.30

## Cross-references
* CAS: 28340-21-8
* PubChem: 12749
* ChEBI: 2551
* KNApSAcK: C00002311
* NIKKAJI: J17.039I
